GP5 (glycoprotein V (platelet))
Signalling relations curated in SPIKE. Organism: Homo sapiens.

Member of: GP Ib-IX-V complex (complex)